Pathway figure: De novo lipogenesis
Paper: Lipogenesis inhibitors: therapeutic opportunities and challenges. Battsetseg Batchuluun, et al. Nat Rev Drug Discov. 2022;21(4):283-305. PMC8758994, F1
Candidate Homo sapiens genes, from OCR of the figure and alias matching: IDH2, CIC, IDH1, ACSS2, FAS, ACLY

Caption: A series of coordinated enzymatic reactions takes place during fatty acid biosynthesis. Typically, pyruvate produced by glycolysis is converted in the mitochondrion into acetyl-CoA, which enters the tricarboxylic acid (TCA) cycle to produce citrate. In conditions of carbohydrate excess, citrate is exported to the cytosol by the citrate/isocitrate carrier (CIC) and is broken down to acetyl-CoA and oxaloacetate (OAA) by ATP-citrate lyase (ACLY). Acetyl-CoA is subsequently carboxylated by acetyl-CoA carboxylase (ACC) to generate malonyl-CoA, which is considered the first committed metabolic intermediate in fatty acid synthesis. Utilizing seven malonyl-CoA molecules and one acetyl-CoA primer, the synthesis of palmitate (16:0 fatty acid) is completed by repeating a cycle of condensation, reduction, condensation and dehydration catalysed by fatty acid synthase (FAS). An alternative carbon source of de novo lipogenesis (DNL) is acetate, which can be produced de novo from glucose through non-enzymatic and enzymatic reactions. Acetyl-CoA synthetase 2 (ACSS2) catalyses the reaction of acetate and CoA to form acetyl-CoA, which is subsequently used for fatty acid biosynthesis. With hypoxia or CIC deficiency another alternative pathway for DNL is reductive carboxylation of glutamine via cytosolic isocitrate dehydrogenase 1 (IDH1) and mitochondrial IDH2. αKG, α-ketoglutarate; ACP, acyl carrier protein; mKDH, mitochondrial ketoacid dehydrogenase; nKDH, nuclear ketoacid dehydrogenase; ROS, reactive oxygen species.
